2-Amino-5-phosphonovalerate
Mus musculus, Comparative Toxicogenomics Database, MeSH D015763

Effects on cell and tissue processes:
- 2-Amino-5-phosphonovalerate results in increased negative regulation of excitatory postsynaptic potential, in Somatosensory Cortex, Neurons (PMID 27358460)
- 2-Amino-5-phosphonovalerate results in increased negative regulation of long-term synaptic potentiation, in Somatosensory Cortex, Neurons (PMID 27358460)
- 2-Amino-5-phosphonovalerate affects the reaction [D-Aspartic Acid affects neuronal signal transduction], in Corpus Striatum, Neurons (PMID 18842900)
- 2-Amino-5-phosphonovalerate inhibits the reaction [D-Aspartic Acid results in increased neuronal signal transduction], in Substantia Nigra, Dopaminergic Neurons (PMID 26707656)
- 2-Amino-5-phosphonovalerate inhibits the reaction [N-Methylaspartate affects neuronal signal transduction], in Corpus Striatum, Neurons (PMID 18842900)
- 2-Amino-5-phosphonovalerate inhibits the reaction [beta-N-methylamino-L-alanine results in increased NMDA selective glutamate receptor signaling pathway], in Cerebral Cortex, Neurons, Astrocytes, Cells, Cultured (PMID 17098435)
- 2-Amino-5-phosphonovalerate results in decreased NMDA selective glutamate receptor signaling pathway, in Central Nervous System, Neurons (PMID 27358460)
